Relations of Homo sapiens ST3GAL3 in HumanCyc, through Pathway Commons
Pathway Commons derived these pairs by rule from the database's reactions. Any PMIDs belong to those reactions, and may not test the pair.

ST3GAL3 catalyses a step that follows the step catalysed by CMAS [PMID 1606358, 8333853, 22735313, 35508452].
ST3GAL3 catalyses a step that precedes the step catalysed by CMPK1 [PMID 1606358, 8333853, 11912132, 22735313, 35508452]; CMPK2 [PMID 1606358, 8333853, 22735313, 35508452]; ST6GALNAC4 [PMID 8333853, 11062056]; ST8SIA2 [PMID 8333853].
ST3GAL3 controls production of alpha-N-acetylneuraminyl-2,3-beta-D-galactosyl-1,3-N-acetyl-D-galactosaminyl group [PMID 8333853].